MNXR110643: R06918

Reaction: NADH + 2 H(+) + 1-naphthoate = 1-naphthaldehyde + NAD(+) + H2O
Mass and charge balanced.
Compounds:
- NADH (MNXM10; chebi:57945), C21H27N7O14P2, charge -2, SMILES NC(=O)C1=CN([C@@H]2O[C@H](COP(=O)([O-])OP(=O)([O-])OC[C@H]3O[C@@H](N4C=NC5=C4N=CN=C5N)[C@H](O)[C@@H]3O)[C@@H](O)[C@H]2O)C=CC1
- H(+) (MNXM1; mnx:PROTON), H, charge 1, SMILES [H+]
- 1-naphthoate (MNXM6044; chebi:36298), C11H7O2, charge -1, SMILES O=C([O-])C1=C2C=CC=CC2=CC=C1
- 1-naphthaldehyde (MNXM6043; chebi:52367), C11H8O, charge 0, SMILES O=CC1=CC=CC2=CC=CC=C12
- NAD(+) (MNXM8; chebi:57540), C21H26N7O14P2, charge -1, SMILES NC(=O)C1=CC=C[N+]([C@@H]2O[C@H](COP(=O)([O-])OP(=O)([O-])OC[C@H]3O[C@@H](N4C=NC5=C4N=CN=C5N)[C@H](O)[C@@H]3O)[C@@H](O)[C@H]2O)=C1
- H2O (WATER; mnx:WATER), H2O, charge 0, SMILES [H]O[H]
EC numbers: 1.2.1.-

The same reaction in each source database:
- KEGG R06918: 1-Naphthaldehyde + NAD+ + H2O <=> 1-Naphthoic acid + NADH + H+
- ModelSEED rxn04727 (R06918): H2O + NAD + 1-Naphthaldehyde = NADH + 2 H+ + 1-Naphthoic acid
